Relations of Homo sapiens RELN in Comparative Toxicogenomics Database, through Pathway Commons
Gene-to-gene relations here were derived automatically, often by joining two papers through a shared chemical. They need not mean that one gene acts on the other.

RELN has its expression controlled by DNMT1 [PMID 17065238]; NOG [PMID 27188386].
RELN has its state changed by ABCB1 [PMID 15861398, 17065238]; ABCG2 [PMID 17065238, 19232821]; AKR1B1 [PMID 17065238, 37257577]; AQP7 [PMID 11972053, 32406909]; AQP9 [PMID 11972053, 19341753, 32406909]; AS3MT [PMID 28537708, 32406909]; CTSL [PMID 23968587, 32406909]; GSTO1 [PMID 16930657, 32406909]; PNP [PMID 12928150, 19248796, 32406909]; SLC22A4 [PMID 17065238, 37453608]; SLC22A5 [PMID 17065238, 37453608]; SLC29A4 [PMID 17065238, 37453608]; SLC9A1 [PMID 17065238]; SLCO1B1 [PMID 16479312, 32406909].
RELN is affected by 2,2',4,4'-Tetrabromodiphenyl ether [PMID 31326446]; 3,3',5,5'-tetrabromobisphenol A [PMID 31326446]; 4,4'-sulfonyldiphenol [PMID 31601247]; Aflatoxin B2 alpha [PMID 30157460]; Benzo[k]fluoranthene [PMID 21635667]; CGP 52608 [PMID 28238834]; Indeno[1,2,3-cd]pyrene [PMID 21635667]; Mercury [PMID 17547211]; N(alpha)-methyl-L-tryptophan [PMID 31054353]; N-nitrosodimethylamine [PMID 17547211]; Resveratrol [PMID 19371625, 23557933]; Tetrachlorobisphenol A [PMID 31326446]; acetic acid [PMID 17065238]; aflatoxin B1 [PMID 19770486, 28943387]; all-trans-retinoic acid [PMID 21934132]; antimycin A [PMID 33512557]; aristolochic acid A [PMID 33212167]; arsenite(3-) [PMID 23974009, 32406909]; belinostat [PMID 26272509]; benzo[a]pyrene [PMID 20106945, 21632981, 22228805, 22316170, 26238291, 27901495 and 1 more]; benzo[a]pyrene diol epoxide I [PMID 26238291]; benzo[e]pyrene [PMID 30157460]; bisphenol A [PMID 25181051, 28505145, 30816183, 30903817, 31601247, 33670352]; cadmium atom [PMID 36602393]; carbamazepine [PMID 25524013].
RELN is affected by cobalt dichloride [PMID 22941251]; copper(II) sulfate [PMID 19549813]; cyclosporin A [PMID 19770486, 25562108, 27989131]; cytarabine [PMID 21198554]; decabromodiphenyl ether [PMID 31326446]; deguelin [PMID 33512557]; diallyl trisulfide [PMID 34995734]; diethylstilbestrol [PMID 19371625]; dimethyl sulfoxide [PMID 17065238]; dimethylarsinous acid [PMID 23487506]; dorsomorphin [PMID 27188386]; doxorubicin [PMID 17065238, 29803840]; fulvestrant [PMID 31601247]; ivermectin [PMID 32959892]; malathion [PMID 37047231]; mercury dibromide [PMID 26272509, 27188386]; methapyrilene [PMID 30157460]; methylarsonous acid [PMID 23487506]; methylisothiazolinone [PMID 31629900]; methylmercury chloride [PMID 34089799]; nickel atom [PMID 25583101]; panobinostat [PMID 26272509, 27188386]; paracetamol [PMID 26690555]; phenylmercury acetate [PMID 26272509, 27188386]; picoxystrobin [PMID 33512557].
RELN is affected by pyrimidifen [PMID 33512557]; silicon dioxide [PMID 23806026]; sodium arsenite [PMID 28589171]; sunitinib [PMID 31533062]; thifluzamide [PMID 33512557]; trichostatin A [PMID 24935251, 26272509, 27188386]; tris(2-butoxyethyl) phosphate [PMID 29024780]; valproic acid [PMID 23179753, 24383497, 24849673, 25524013, 25979313, 26272509 and 3 more]; vorinostat [PMID 26272509, 27188386].
RELN is in a complex with DNMT1; G3BP1; RORA.